Pathway figure: Metabolic Origins of Heart Failure
Paper: Metabolic Origins of Heart Failure. Adam R. Wende, et al. JACC Basic Transl Sci. 2017 Jun;2(3):297-310. PMC5609457, F1
Automatic matches of the figure's words to Homo sapiens gene names (unchecked): SLC2A1, SLC2A8, SLC2A12, SLC2A3, SLC2A11, SLC2A10, SLC2A4, STIM1

Caption: Glucose Contributions to Myocardial Dysfunction During Heart FailureIncreased glucose uptake channels carbon into the polyol, PPP, and HBP pathways; this likely contributes to mitochondrial dysfunction, genetic reprogramming, and impaired calcium handling during heart failure. HBP = hexosamine biosynthesis; PPP = pentose phosphate pathway; ROS = reactive oxygen species.
